Minoxidil Drug Metabolism Action Pathway (PW144476)

Organism: Homo sapiens
Category: Drug Action

Compounds and other labels in the diagram
Minoxidil